Caption: (p)ppGpp-hipA mediated persister pathway. In response to particular stresses, SpoT and RelA are activated to synthesise the nucleotide alarmone (p)ppGpp, The increased (p)ppGpp levels lead to the accumulation of inoganic polyphosphate (PolyP) through inhibition of exopolyphosphatase (PPX), that the cellular enzyme to degrades PolyP. The accumulated PolyP combines with Lon protease preferentially to cleave the antitoxin HipB, resulting in an excess of toxin HipA. In return, free active toxin HipA inactivates GltX by phosphorylation of its ATP-binding site Ser239, with the consequence of uncharged tRNA with glutamate (tRNAGlu) accumulation in the cell. Uncharged tRNAGlu loads at empty ribosomal sites and triggers the activation of RelA to more (p)ppGpp synthesis, promoting cells entry into dormant state. Note that SpoT and RelA are bifunctional synthetase-hydrolase enzyme, if the stresses have been removed, they can hydrolase (p)ppGpp and bring cells to normal growth (Dalebroux and Swanson ). The red box labelled with ‘?’ indicates that the link between stringent response-associated genes (including ppGpp, Lon, PolyP) and TAs has been exploring in some TAs, such as relBE, mazEF and yefM-yeoB. It has been proved that the activation of toxin MazF and YoeB is dependent on the Lon-mediated degradation of their cognates, antitoxins, but not on the accumulation of PolyP and ppGpp (Christensen et al. , ; Ramisetty et al. ).
Paper: Toxin–antitoxin systems and their role in disseminating and maintaining antimicrobial resistance. Qiu E. Yang, et al. FEMS Microbiol Rev. 2017 May;41(3):343-353. PMC5812544, F3
Pathway figure: (p)ppGpp-hipA mediated persister pathway
